Target: GLYCTK
Organism: Homo sapiens
Identifier: Q8IVS8
Protein name: Glycerate kinase

Regulation collected from pathway and interaction resources:
- AR (Androgen receptor) regulates transcription of GLYCTK [HTRIdb; PMID 20610535]
- FOXP3 (Forkhead box protein P3) regulates transcription of GLYCTK [HTRIdb; PMID 20554955]
- Binding partners, no direction known: DTX2 [HuRI, IntAct; PMID 25416956, 32296183]; MIS18A [HuRI, IntAct; PMID 32296183]; TRIP13 [HPRD, HuRI, IntAct, SPIKE; PMID 16189514, 19060904, 25416956, 32296183]

Intercellular roles and location: intracellular